MNXR177084: RXN-8120.c

Reaction: p-(beta-aminoethyl)phenoxy-methyl-2-(aminomethyl)furan (MNXM588611) + phosphate (MNXM9) = tyramine (MNXM603) + [5-(aminomethyl)-3-furyl]methyl phosphate (MNXM9857)
Mass and charge balanced.
Compounds:
- p-(beta-aminoethyl)phenoxy-methyl-2-(aminomethyl)furan (MNXM588611; seedM:cpd24819), C14H20N2O2, charge 2, SMILES [NH3+]CCC1=CC=C(OCC2=COC(C[NH3+])=C2)C=C1
- phosphate (MNXM9; chebi:43474), HO4P, charge -2, SMILES [H]OP(=O)([O-])[O-]
- tyramine (MNXM603; chebi:327995), C8H12NO, charge 1, SMILES [NH3+]CCC1=CC=C(O)C=C1
- [5-(aminomethyl)-3-furyl]methyl phosphate (MNXM9857; chebi:83431), C6H9NO5P, charge -1, SMILES [NH3+]CC1=CC(COP(=O)([O-])[O-])=CO1

The same reaction in each source database:
- ModelSEED rxn24631 (RXN-8120.c): Tyramine + 2-methylamine-furan phosphate = Phosphate + p-(beta-aminoethyl)phenoxy-methyl-2-(aminomethyl)furan
